Organism: Shewanella sp. (strain MR-7)

Sub-pathway: heme O from protoheme
Step 1 of 1: Protoheme IX farnesyltransferase 1, gene cyoE1 (Shewmr7_3872), UniProt Q0HPV6, EC 2.5.1.141
  heme b + (2E,6E)-farnesyl diphosphate + H2O = Fe(II)-heme o + diphosphate [RHEA:28070]
  Location: Cell inner membrane; Multi-pass membrane protein
  Function: Converts heme B (protoheme IX) to heme O by substitution of the vinyl group on carbon 2 of heme B porphyrin ring with a hydroxyethyl farnesyl side group.
  Evidence for the pathway: by sequence model
Step 1 of 1: Protoheme IX farnesyltransferase 2, gene cyoE2 (Shewmr7_3918), UniProt Q0HPR0, EC 2.5.1.141
  heme b + (2E,6E)-farnesyl diphosphate + H2O = Fe(II)-heme o + diphosphate [RHEA:28070]
  Location: Cell inner membrane; Multi-pass membrane protein
  Evidence for the pathway: by sequence model

Pathway: heme O biosynthesis (porphyrin-containing compound metabolism) in Shewanella sp. (strain MR-7).
